A KEGG ortholog group

Reactions catalysed:
- Pectate + H2O <=> D-Galacturonate + Pectate (R01982)
- Pectate + H2O <=> Digalacturonate + Pectate (R02360)

Pathways:
- Pentose and glucuronate interconversions (map00040)
- Metabolic pathways (map01100)
- Microbial metabolism in diverse environments (map01120)

Modules:
- Pectin degradation (M00081)

Functional classification:
- Enzymes > 3. Hydrolases > 3.2  Glycosylases > 3.2.1  Glycosidases, i.e. enzymes that hydrolyse O- and S-glycosyl compounds > 3.2.1.15  endo-polygalacturonase

Name of this ortholog: polygalacturonase
KEGG ortholog K01184
EC: 3.2.1.15

Genes in model organisms:
- Saccharomyces cerevisiae (budding yeast): PGU1
- Arabidopsis thaliana (thale cress): AT1G05650, AT1G05660, AT1G65570, PGAZAT, AT2G43860, AT2G43870, AT2G43880, AT2G43890, QRT2, AT3G15720, ADPG1, AT3G59850, AT4G32370, AT4G32375, AT4G32380, AT4G35670, AT5G14650, AT5G17200, AT5G27530, AT5G39910, AT5G44830, AT5G44840
- Oryza sativa japonica (Japanese rice): 107275419, 107276148, 107278493, 112937638, 4324916, 4326679, 4332070, 4334514, 4342698, 4350206, 4350207

Cross-references:
- GO: 0004650

References:
- Ogawa M et al. ARABIDOPSIS DEHISCENCE ZONE POLYGALACTURONASE1 (ADPG1), ADPG2, and QUARTET2 are Polygalacturonases required for cell separation during reproductive development in Arabidopsis. Plant Cell 21:216-33 (2009) doi:10.1105/tpc.108.063768
